Automatic matches of the figure's words to Homo sapiens gene names (unchecked): ECI1, MEI4, ATF1

Caption: Signal transduction pathway required to induce sporulation in Schizosaccharomyces pombe. The details of each process are described in the text.
Paper: Sporulation: A response to starvation in the fission yeast Schizosaccharomyces pombe . Hokuto Ohtsuka, et al. Microbiologyopen. 2022 Jun;11(3):e1303. PMC9214231, F3
Pathway figure: Sporulation: A response to starvation in the fission yeast Schizosaccharomyces pombe
